Olfr95 (MGI:MGI:2177478)
GO-CAM causal activity model. Organism: Mus musculus.

Annotated activities:
- Or10c1 acts causally upstream of or within sensory perception of smell [sequence orthology: PMID 14611657]
- Or10c1 acts causally upstream of or within G protein-coupled receptor signaling pathway [sequence orthology: PMID 14611657]
- Or10c1 has olfactory receptor activity [sequence orthology: PMID 14611657]
Other statements:
- Or10c1 (located in membrane) [sequence orthology: PMID 14611657]